# C1z-C3a:C1y+X+X-*+*+*:O2x-O0; O2x-O0:C1y-*:C1z-C3a
KEGG reaction class RC03026 (atom-type changes at the reaction centre, the different atoms and the matched atoms)

Substrate-product pairs
* CO / TCE epoxide

Reactions
* TCE epoxide <=> CO (R09142)

Pathways
* Chloroalkane and chloroalkene degradation (rn00625)
* Microbial metabolism in diverse environments (rn01120)
